Aminoacyl-tRNA biosynthesis in Corynebacterium striatum
Subsystem of iCstr1116FB23 (BioModels MODEL2304270004), a genome-scale metabolic model of Corynebacterium striatum. It holds 1 reaction and 2 genes.

- ATP + L-Glutamate + TRNA (Glu) -> AMP + L-Glutamyl-tRNA(Glu) + Diphosphate in the default. Glutamyl-tRNA synthetase (EC 6.1.1.17, 6.1.1.24), encoded by I6I73_06815 or I6I73_01955. KEGG R05578; MetaNetX MNXR100295.

Genes: I6I73_06815, I6I73_01955